A compound

## Properties
* Formula: C17H17NO2
* Exact mass: 267.1259
* Mol weight: 267.32

## Classification
* Phytochemical compounds > Alkaloids > Alkaloids derived from tyrosine > Isoquinoline alkaloids

This compound is (-)-Caaverine.
KEGG compound C09368
Also called: Noraporphin-1-ol, 2-methoxy-

## Cross-references
* CAS: 6899-64-5
* PubChem: 11559
* KNApSAcK: C00001825
* NIKKAJI: J15.051G
